T-box(Asn) regulon
Lactobacillus helveticus DPC 4571, RegPrecise 3

Biological process: Amino acid metabolism
Effector: Asn-tRNA
Regulator family: RF00230
Regulog: T-box(Asn) - Lactobacillaceae
Regulator type: RNA regulatory element
Size: 5 genes in 2 operons
Method: comparative genomics reconstruction; positions are relative to the first gene's start codon

Regulated operons:
- asnA. Element: AAAAAGCTATGAAAA... at -310 (score 116.3). Genes: asnA (lhv_2034): Aspartate--ammonia ligase (EC 6.3.1.1).
- glnQ-glnH-glnM-glnP. Element: AAAAGGCTATGAAAA... at -496 (score 104.9). Genes: glnQ (lhv_0598): Glutamine transport ATP-binding protein GlnQ (TC 3.A.1.3.2); glnH (lhv_0599): Glutamine ABC transporter, periplasmic glutamine-binding protein (TC 3.A.1.3.2); glnM (lhv_0600): Glutamine transport system permease protein GlnP (TC 3.A.1.3.2); glnP (lhv_0601): Glutamine transport system permease protein GlnP (TC 3.A.1.3.2).
